superpathway of D-myo-inositol (1,4,5)-trisphosphate metabolism
Source: HumanCyc, through Pathway Commons. Organism: Homo sapiens.
The pairs below are inferred automatically from reactions and complexes. Any citations are for those, not for the pair itself.

Network:
- p-hydroxymercuribenzoate affects INPP5D [PMID 8769125].
- magnesium(2+) affects IMPA1 [PMID 1377913, 17068342]; INPP5A [PMID 6285891, 8383126].
- calcium(2+) affects ITPKA [PMID 1847047, 9374536]; ITPKB [PMID 9374536, 11846419]; ITPKC [PMID 11085927].
- 2,3-bisphosphonato-D-glycerate(5-) affects INPP5A [PMID 6285891, 8383126]; INPP5D [PMID 8769125].
- INPP1 catalyses a step that precedes the step catalysed by BPNT2 [PMID 8390685]; IMPA1, IMPA2 [PMID 1377913, 2906139, 8390685, 9322233, 17068342].
- INPP5A catalyses a step that precedes the step catalysed by INPP1 [PMID 1718960, 2906139, 7721860, 7761412, 8006039, 8013665 and 11 more].
- Each of INPP5B, INPP5D, INPPL1 catalyses a step that precedes the step catalysed by INPP1 [PMID 1718960, 2906139, 7721860, 7761412, 8006039, 8013665 and 14 more].
- INPP5F catalyses a step that precedes the step catalysed by INPP1 [PMID 8390685].
- Each of INPP5J, OCRL catalyses a step that precedes the step catalysed by INPP1 [PMID 1718960, 7721860, 7761412, 8006039, 8390685, 8723348 and 7 more].
- INPP5K catalyses a step that precedes the step catalysed by INPP1 [PMID 8390685, 10753883].
- IPMK catalyses a step that precedes the step catalysed by INPP5A [PMID 8383126, 12223481]; INPP5B [PMID 1718960, 12223481]; INPP5D [PMID 8769125, 12223481]; INPP5J [PMID 10593988, 12223481]; INPP5K [PMID 10753883, 12223481]; INPPL1 [PMID 9824312, 12223481]; OCRL [PMID 7761412, 12223481]; SYNJ1 [PMID 8552192, 12223481]; SYNJ2 [PMID 9388224, 12223481].
- ITPKA catalyses a step that precedes the step catalysed by INPP5A [PMID 1654894, 2906139, 7721860, 8006039, 8013665, 8383126 and 9 more]; INPP5B, INPP5D, INPPL1 [PMID 1654894, 1718960, 2906139, 7721860, 7761412, 8006039 and 17 more]; INPP5J, OCRL [PMID 1718960, 7721860, 7761412, 8723348, 8769125, 9374536 and 7 more]; INPP5K [PMID 9374536, 10753883]; IPMK [PMID 9374536]; SYNJ1 [PMID 1654894, 1718960, 2906139, 7721860, 7761412, 8006039 and 18 more]; SYNJ2 [PMID 9374536, 9388224].
- ITPKB catalyses a step that precedes the step catalysed by INPP5A [PMID 8383126, 9374536, 11846419]; INPP5B, INPP5D, INPP5J, OCRL [PMID 1718960, 7721860, 7761412, 8723348, 8769125, 9374536 and 8 more]; INPP5K [PMID 9374536, 10753883, 11846419]; INPPL1 [PMID 1718960, 7721860, 7761412, 8723348, 8769125, 9374536 and 9 more]; IPMK [PMID 9374536, 11846419]; SYNJ1 [PMID 1718960, 7721860, 7761412, 8552192, 8723348, 8769125 and 9 more]; SYNJ2 [PMID 9374536, 9388224, 11846419].
- ITPKC catalyses a step that precedes the step catalysed by INPP5A [PMID 1654894, 2906139, 7721860, 8006039, 8013665, 8383126 and 8 more]; INPP5B, INPP5D, INPPL1 [PMID 1654894, 1718960, 2906139, 7721860, 7761412, 8006039 and 16 more]; INPP5J, OCRL [PMID 1718960, 7721860, 7761412, 8723348, 8769125, 9430698 and 7 more]; INPP5K [PMID 10753883, 11085927]; IPMK [PMID 11085927]; SYNJ1 [PMID 1654894, 1718960, 2906139, 7721860, 7761412, 8006039 and 17 more]; SYNJ2 [PMID 9388224, 11085927].
- MINPP1 catalyses a step that precedes the step catalysed by INPP5A [PMID 7832765, 8383126, 9923613]; INPP5B [PMID 1718960, 7832765, 9923613]; INPP5F, INPPL1 [PMID 7832765, 9923613]; INPP5J [PMID 7832765, 9923613, 10593988]; INPP5K [PMID 7832765, 9923613, 10753883]; IPMK [PMID 7832765, 11226235, 12223481]; ITPKA [PMID 7832765, 9374536]; ITPKB [PMID 7832765, 9374536, 11846419]; ITPKC [PMID 7832765, 11085927]; OCRL [PMID 7761412, 7832765, 9923613]; SYNJ1 [PMID 7832765, 8552192, 9923613]; SYNJ2 [PMID 7832765, 9388224, 9923613].
- PTEN catalyses a step that precedes the step catalysed by INPP5A [PMID 1718960, 7721860, 7761412, 8006039, 8383126, 9430698 and 4 more]; INPP5B [PMID 1718960, 7721860, 7761412, 8006039, 9430698, 9593664 and 3 more]; INPP5F [PMID 9593664, 11274189]; INPP5J [PMID 1718960, 7721860, 7761412, 8006039, 8681945, 9428629 and 14 more]; INPP5K [PMID 8681945, 9428629, 9593664, 9811831, 10224048, 10555148 and 7 more]; INPPL1 [PMID 1652056, 7556092, 7982920, 8052307, 8643691, 9029085 and 34 more]; OCRL [PMID 1718960, 7721860, 7761412, 8006039, 8681945, 9430698 and 11 more]; SYNJ1 [PMID 1718960, 7721860, 7761412, 8006039, 8552192, 8681945 and 15 more]; SYNJ2 [PMID 8681945, 9388224, 9428629, 9593664, 9811831, 10224048 and 8 more].
- SYNJ1 catalyses a step that precedes the step catalysed by INPP1 [PMID 1718960, 2906139, 7721860, 7761412, 8006039, 8013665 and 15 more].
- SYNJ2 catalyses a step that precedes the step catalysed by INPP1 [PMID 8390685, 9388224].
- 1D-myo-inositol 1,4,5-trisphosphate(6-) is consumed under control of INPP5A [PMID 1718960, 2906139, 7721860, 7761412, 8006039, 8013665 and 10 more]; INPP5B [PMID 1718960, 2906139, 7721860, 7761412, 8006039, 8013665 and 9 more]; INPP5F; INPP5J, OCRL [PMID 1718960, 7721860, 7761412, 8006039, 9430698, 10593988 and 1 more]; INPP5K [PMID 10753883]; INPPL1 [PMID 2906139, 7721860, 8006039, 8013665, 8530088, 8769125 and 5 more]; IPMK [PMID 2906139, 12027805, 12223481, 16293229]; ITPKA [PMID 1654894, 2906139, 9374536, 11085927, 12747803]; ITPKB [PMID 9374536, 11846419, 12747803]; ITPKC [PMID 1654894, 2906139, 11085927, 12747803]; SYNJ1 [PMID 1718960, 2906139, 7721860, 7761412, 8006039, 8013665 and 10 more]; SYNJ2 [PMID 9388224].
- 1D-myo-inositol 1,3,4,5-tetrakisphosphate(8-) is consumed under control of INPP5A [PMID 2906139, 7721860, 8006039, 8013665, 8383126, 8530088 and 6 more]; INPP5B, INPP5D, INPPL1 [PMID 1718960, 2906139, 7721860, 7761412, 8006039, 8013665 and 13 more]; INPP5J, OCRL [PMID 1718960, 7721860, 7761412, 8723348, 8769125, 9430698 and 5 more]; INPP5K [PMID 10753883]; MINPP1 [PMID 9923613, 10087200]; PTEN [PMID 9593664, 10866302]; SYNJ1 [PMID 1718960, 2906139, 7721860, 7761412, 8006039, 8013665 and 14 more]; SYNJ2 [PMID 9388224].
- 1D-myo-inositol 1,4-bisphosphate(4-) is consumed under control of INPP1 [PMID 2906139, 8390685].
- 1D-myo-inositol 4-phosphate(2-) is consumed under control of BPNT2; IMPA1, IMPA2 [PMID 1377913, 2906139, 9322233, 17068342].
- 1D-myo-inositol 1,4,5-trisphosphate(6-) is used to produce 1D-myo-inositol 1,3,4,5-tetrakisphosphate(8-) [PMID 1654894, 2906139, 11085927, 12027805, 12223481, 12747803 and 1 more]; 1D-myo-inositol 1,4-bisphosphate(4-) [PMID 2906139, 7721860, 8006039, 8013665, 8530088, 8769125 and 5 more].
- 1D-myo-inositol 1,3,4,5-tetrakisphosphate(8-) is used to produce 1D-myo-inositol 1,4,5-trisphosphate(6-) [PMID 9593664, 9923613, 10087200, 10866302]; 1D-myo-inositol 1,3,4-trisphosphate(6-) [PMID 1718960, 2906139, 7721860, 7761412, 8006039, 8013665 and 13 more].
- 1D-myo-inositol 1,4-bisphosphate(4-) is used to produce 1D-myo-inositol 4-phosphate(2-) [PMID 2906139, 8390685].
- 1D-myo-inositol 4-phosphate(2-) is used to produce myo-inositol [PMID 1377913, 2906139, 9322233].
- BPNT2 controls production of myo-inositol.
- Each of IMPA1, IMPA2 controls production of myo-inositol [PMID 1377913, 2906139, 9322233, 17068342].
- INPP1 controls production of 1D-myo-inositol 4-phosphate(2-) [PMID 2906139, 8390685].
- INPP5A controls production of 1D-myo-inositol 1,3,4-trisphosphate(6-), 1D-myo-inositol 1,4-bisphosphate(4-) [PMID 2906139, 7721860, 8006039, 8013665, 8383126, 8530088 and 6 more].
- INPP5B controls production of 1D-myo-inositol 1,4-bisphosphate(4-) [PMID 1718960, 2906139, 7721860, 8006039, 8013665, 8530088 and 6 more]; 1D-myo-inositol 1,3,4-trisphosphate(6-) [PMID 1718960, 2906139, 7721860, 7761412, 8006039, 8013665 and 13 more].
- INPP5D controls production of 1D-myo-inositol 1,3,4-trisphosphate(6-) [PMID 1718960, 2906139, 7721860, 7761412, 8006039, 8013665 and 13 more].
- INPP5F controls production of 1D-myo-inositol 1,4-bisphosphate(4-).
- INPP5J controls production of 1D-myo-inositol 1,4-bisphosphate(4-) [PMID 10593988]; 1D-myo-inositol 1,3,4-trisphosphate(6-) [PMID 1718960, 7721860, 7761412, 8723348, 8769125, 9430698 and 5 more].
- INPP5K controls production of 1D-myo-inositol 1,3,4-trisphosphate(6-), 1D-myo-inositol 1,4-bisphosphate(4-) [PMID 10753883].
- INPPL1 controls production of 1D-myo-inositol 1,4-bisphosphate(4-) [PMID 2906139, 7721860, 8006039, 8013665, 8530088, 8769125 and 5 more]; 1D-myo-inositol 1,3,4-trisphosphate(6-) [PMID 1718960, 2906139, 7721860, 7761412, 8006039, 8013665 and 13 more].
- IPMK controls production of 1D-myo-inositol 1,3,4,5-tetrakisphosphate(8-) [PMID 2906139, 12027805, 12223481, 16293229].
- ITPKA controls production of 1D-myo-inositol 1,3,4,5-tetrakisphosphate(8-) [PMID 1654894, 2906139, 9374536, 11085927, 12747803].
- ITPKB controls production of 1D-myo-inositol 1,3,4,5-tetrakisphosphate(8-) [PMID 9374536, 11846419, 12747803].
- ITPKC controls production of 1D-myo-inositol 1,3,4,5-tetrakisphosphate(8-) [PMID 1654894, 2906139, 11085927, 12747803].
- MINPP1 controls production of 1D-myo-inositol 1,4,5-trisphosphate(6-) [PMID 7832765, 9923613, 10087200].
- OCRL controls production of 1D-myo-inositol 1,4-bisphosphate(4-) [PMID 7761412]; 1D-myo-inositol 1,3,4-trisphosphate(6-) [PMID 1718960, 7721860, 7761412, 8723348, 8769125, 9430698 and 5 more].
- PTEN controls production of 1D-myo-inositol 1,4,5-trisphosphate(6-) [PMID 9593664, 10866302].
- SYNJ1 controls production of 1D-myo-inositol 1,4-bisphosphate(4-) [PMID 2906139, 7721860, 8006039, 8013665, 8530088, 8552192 and 6 more]; 1D-myo-inositol 1,3,4-trisphosphate(6-) [PMID 1718960, 2906139, 7721860, 7761412, 8006039, 8013665 and 14 more].
- SYNJ2 controls production of 1D-myo-inositol 1,3,4-trisphosphate(6-), 1D-myo-inositol 1,4-bisphosphate(4-) [PMID 9388224].

Genes (20): BPNT2, IMPA1, IMPA2, INPP1, INPP5A, INPP5B, INPP5D, INPP5F, INPP5J, INPP5K, INPPL1, IPMK, ITPKA, ITPKB, ITPKC, MINPP1, OCRL, PTEN, SYNJ1, SYNJ2
Small molecules (10): 1D-myo-inositol 1,3,4,5-tetrakisphosphate(8-); 1D-myo-inositol 1,3,4-trisphosphate(6-); 1D-myo-inositol 1,4,5-trisphosphate(6-); 1D-myo-inositol 1,4-bisphosphate(4-); 1D-myo-inositol 4-phosphate(2-); 2,3-bisphosphonato-D-glycerate(5-); calcium(2+); magnesium(2+); myo-inositol; p-hydroxymercuribenzoate